Source: MetaCyc pathway diagram

Processes:
1. lindane <=> H+ + γ-pentachlorocyclohexene + chloride
   catalysed by: LinA [outer membrane-bounded periplasmic space]
2. γ-pentachlorocyclohexene => chloride + H+ + 1,3,4,6-tetrachloro-1,4-cyclohexadiene
   catalysed by: LinA [outer membrane-bounded periplasmic space]
3. H2O + 1,3,4,6-tetrachloro-1,4-cyclohexadiene <=> chloride + H+ + 2,4,5-trichloro-2,5-cyclohexadiene-1-diol
   catalysed by: LinB [outer membrane-bounded periplasmic space]
4. H2O + 2,4,5-trichloro-2,5-cyclohexadiene-1-diol => H+ + chloride + 2,5-dichloro-2,5-cyclohexadiene-1,4-diol
   catalysed by: LinB [outer membrane-bounded periplasmic space]
5. NAD+ + 2,5-dichloro-2,5-cyclohexadiene-1,4-diol <=> NADH + 2,5-dichloro-p-quinol + H+
   catalysed by: LinC
6. 2,4,5-trichloro-2,5-cyclohexadiene-1-diol => chloride + 2,5-dichlorophenol + 2 H+
7. 1,3,4,6-tetrachloro-1,4-cyclohexadiene => 1,2,4-trichlorobenzene + H+ + chloride
8. chlorohydroquinone + O2 <=> 2 H+ + 5-chlorocarbonyl-4-hydroxy-penta-2,4-dienate
   catalysed by: LinE
9. H2O + 5-chlorocarbonyl-4-hydroxy-penta-2,4-dienate => H+ + chloride + 2-maleylacetate
10. GSSG + chloride + H+ + chlorohydroquinone <=> 2 glutathione + 2,5-dichloro-p-quinol
   catalysed by: LinD
11. 2-maleylacetate + NAD(P)H + H+ => 3-oxoadipate + NAD(P)+
   catalysed by: ClcE; TcpD; PcpE; maleylacetate reductase 1; maleylacetate reductase; PnpE; TcbF; LinF; MacA; TftE

Pathway name: γ-hexachlorocyclohexane degradation

Identifier: GAMMAHEXCHLORDEG-PWY
